Downregulation of uPAR inhibits migration, invasion, proliferation, FAK/PI3K/Akt signaling
Constructing a molecular interaction network for thyroid cancer via large-scale text mining of gene and pathway events. Chengkun Wu, et al. BMC Syst Biol. 2015;9(Suppl 6):S5-S5. PMC4674859, F3

Visualisation of a pathway event extracted by PWTEES. Sentence: "Downregulation of uPAR inhibits migration, invasion, proliferation, FAK/PI3K/Akt signaling" (PMID: 21191179)).

Possible Homo sapiens genes, matched automatically to the figure's text: PIK3CA, PIK3CG, PIK3R5, PIK3R4, PIK3CD, PTK2, PIK3R3, PIK3R6, PIK3CB, PLAUR
